Pathway figure: EGFR roles in fetal and postnatal pancreas development
Paper: EGF receptor in organ development, tissue homeostasis and regeneration. Claudia Tito, et al. J Biomed Sci. 2025;32(NA). PMC11837477, F10
Possible Homo sapiens genes, matched automatically to the figure's text: EGF, BTC, EGFR, HBEGF, ADAM17, SRC, PDK1, MTOR, RAC1

Caption: The EGFR roles in fetal and postnatal pancreas development. A β-cell commitment and differentiation: Dynamic cell polarity changes are regulated by EGFR, which drives β-cell commitment. It depends on the different EGFR ligands. EGF binds EGFR and activates PI3K and RAC1 proteins, which reduce apical polarity induction in the early pancreatic progenitor epithelium, leading to endocrine commitment towards a β-cell fate (first transition). Upon BTC-EGFR binding, RAC1 inhibits αPKC, which leads to downregulation of Notch signaling and activation of Ngn3, involved in β-cell differentiation (second transition). B β-cell proliferation: Excess of nutrients as glucose induces ChREBP expression, that promotes HB-EGF transcription and SRC kinase. SRC kinase triggers EGFR transactivation via ADAM metalloproteases. As a result, HB-EGF binds EGFR and activates its signalling cascades, including MAPK, PI3K/AKT and mTOR, leading to increase of cellular transcription and β-cell proliferation. These events are associated to diabetes development. C EGFR transactivation via hormones such as GLP1 and Placental lactogen (PL). D miR-124a acts as negative regulator of β-cells proliferation and insulin resistance. EGFR signalling activates, through ERK and AKT downstream signalling pathways, the transcription factor ETS2, which represses miR-124a, leading to expression of genes involved in insulin secretion and control β-cells development
